A glycan

[Properties]
Mass: 951.9
Composition: (Gal)2 (GalNAc)2 (GlcNAc)1

Name of this glycan: (Gal)2 (GalNAc)2 (GlcNAc)1
KEGG glycan G06831

[Cross-references]
CCSD
GlyTouCan: G43875XT
JCGGDB: JCGG-STR012744
